Organism: Homo sapiens

## Subunits
Cyclin-C (CCNC, UniProt P24863). Component of the Mediator complex, a coactivator involved in regulated gene transcription of nearly all RNA polymerase II-dependent genes. Mediator functions as a bridge to convey information from gene-specific regulatory proteins to the basal RNA polymerase II transcription machinery. Mediator is recruited to promoters by direct interactions with regulatory proteins and serves as a scaffold for the assembly of a functional preinitiation complex with RNA polymerase II and the general transcription factors. Binds to and activates cyclin-dependent kinase CDK8 that phosphorylates the CTD (C-terminal domain) of the large subunit of RNA polymerase II (RNAp II), which may inhibit the formation of a transcription initiation complex.
Cell division protein kinase 8 (CDK8, UniProt P49336), EC 2.7.11.22; 2.7.11.23. Component of the Mediator complex, a coactivator involved in regulated gene transcription of nearly all RNA polymerase II-dependent genes. Mediator functions as a bridge to convey information from gene-specific regulatory proteins to the basal RNA polymerase II transcription machinery. Mediator is recruited to promoters by direct interactions with regulatory proteins and serves as a scaffold for the assembly of a functional preinitiation complex with RNA polymerase II and the general transcription factors. Phosphorylates the CTD (C-terminal domain) of the large subunit of RNA polymerase II (RNAp II), which may inhibit the formation of a transcription initiation complex. Phosphorylates CCNH leading to down-regulation of the TFIIH complex and transcriptional repression. Recruited through interaction with MAML1 to hyperphosphorylate the intracellular domain of NOTCH, leading to its degradation
Mediator of RNA polymerase II transcription subunit 1 (MED1, UniProt Q15648). Component of the Mediator complex, a coactivator involved in the regulated transcription of nearly all RNA polymerase II-dependent genes. Mediator functions as a bridge to convey information from gene-specific regulatory proteins to the basal RNA polymerase II transcription machinery. Mediator is recruited to promoters by direct interactions with regulatory proteins and serves as a scaffold for the assembly of a functional preinitiation complex with RNA polymerase II and the general transcription factors.
Mediator of RNA polymerase II transcription subunit 12 (MED12, UniProt Q93074). Component of the Mediator complex, a coactivator involved in the regulated transcription of nearly all RNA polymerase II-dependent genes. Mediator functions as a bridge to convey information from gene-specific regulatory proteins to the basal RNA polymerase II transcription machinery. Mediator is recruited to promoters by direct interactions with regulatory proteins and serves as a scaffold for the assembly of a functional preinitiation complex with RNA polymerase II and the general transcription factors. This subunit may specifically regulate transcription of targets of the Wnt signaling pathway and SHH signaling pathway.
Mediator of RNA polymerase II transcription subunit 13 (MED13, UniProt Q9UHV7). Component of the Mediator complex, a coactivator involved in the regulated transcription of nearly all RNA polymerase II-dependent genes. Mediator functions as a bridge to convey information from gene-specific regulatory proteins to the basal RNA polymerase II transcription machinery. Mediator is recruited to promoters by direct interactions with regulatory proteins and serves as a scaffold for the assembly of a functional preinitiation complex with RNA polymerase II and the general transcription factors.
Mediator of RNA polymerase II transcription subunit 14 (MED14, UniProt O60244). Component of the Mediator complex, a coactivator involved in the regulated transcription of nearly all RNA polymerase II-dependent genes. Mediator functions as a bridge to convey information from gene-specific regulatory proteins to the basal RNA polymerase II transcription machinery. Mediator is recruited to promoters by direct interactions with regulatory proteins and serves as a scaffold for the assembly of a functional preinitiation complex with RNA polymerase II and the general transcription factors.
Mediator of RNA polymerase II transcription subunit 16 (MED16, UniProt Q9Y2X0). Component of the Mediator complex, a coactivator involved in the regulated transcription of nearly all RNA polymerase II-dependent genes. Mediator functions as a bridge to convey information from gene-specific regulatory proteins to the basal RNA polymerase II transcription machinery. Mediator is recruited to promoters by direct interactions with regulatory proteins and serves as a scaffold for the assembly of a functional preinitiation complex with RNA polymerase II and the general transcription factors.
Mediator of RNA polymerase II transcription subunit 17 (MED17, UniProt Q9NVC6). Component of the Mediator complex, a coactivator involved in the regulated transcription of nearly all RNA polymerase II-dependent genes. Mediator functions as a bridge to convey information from gene-specific regulatory proteins to the basal RNA polymerase II transcription machinery. Mediator is recruited to promoters by direct interactions with regulatory proteins and serves as a scaffold for the assembly of a functional preinitiation complex with RNA polymerase II and the general transcription factors.
Mediator of RNA polymerase II transcription subunit 21 (MED21, UniProt Q13503). Component of the Mediator complex, a coactivator involved in the regulated transcription of nearly all RNA polymerase II-dependent genes. Mediator functions as a bridge to convey information from gene-specific regulatory proteins to the basal RNA polymerase II transcription machinery. Mediator is recruited to promoters by direct interactions with regulatory proteins and serves as a scaffold for the assembly of a functional preinitiation complex with RNA polymerase II and the general transcription factors.
Mediator of RNA polymerase II transcription subunit 24 (MED24, UniProt O75448). Component of the Mediator complex, a coactivator involved in the regulated transcription of nearly all RNA polymerase II-dependent genes. Mediator functions as a bridge to convey information from gene-specific regulatory proteins to the basal RNA polymerase II transcription machinery. Mediator is recruited to promoters by direct interactions with regulatory proteins and serves as a scaffold for the assembly of a functional preinitiation complex with RNA polymerase II and the general transcription factors.
Mediator of RNA polymerase II transcription subunit 27 (MED27, UniProt Q6P2C8). Component of the Mediator complex, a coactivator involved in the regulated transcription of nearly all RNA polymerase II-dependent genes. Mediator functions as a bridge to convey information from gene-specific regulatory proteins to the basal RNA polymerase II transcription machinery. Mediator is recruited to promoters by direct interactions with regulatory proteins and serves as a scaffold for the assembly of a functional preinitiation complex with RNA polymerase II and the general transcription factors.
Mediator of RNA polymerase II transcription subunit 4 (MED4, UniProt Q9NPJ6). Component of the Mediator complex, a coactivator involved in the regulated transcription of nearly all RNA polymerase II-dependent genes. Mediator functions as a bridge to convey information from gene-specific regulatory proteins to the basal RNA polymerase II transcription machinery. Mediator is recruited to promoters by direct interactions with regulatory proteins and serves as a scaffold for the assembly of a functional preinitiation complex with RNA polymerase II and the general transcription factors.
Mediator of RNA polymerase II transcription subunit 6 (MED6, UniProt O75586). Component of the Mediator complex, a coactivator involved in the regulated transcription of nearly all RNA polymerase II-dependent genes. Mediator functions as a bridge to convey information from gene-specific regulatory proteins to the basal RNA polymerase II transcription machinery. Mediator is recruited to promoters by direct interactions with regulatory proteins and serves as a scaffold for the assembly of a functional preinitiation complex with RNA polymerase II and the general transcription factors.
Thyroid hormone receptor-associated protein 3 (THRAP3, UniProt Q9Y2W1). Involved in pre-mRNA splicing. Remains associated with spliced mRNA after splicing which probably involves interactions with the exon junction complex (EJC). Can trigger mRNA decay which seems to be independent of nonsense-mediated decay involving premature stop codons (PTC) recognition. May be involved in nuclear mRNA decay. Involved in regulation of signal-induced alternative splicing. During splicing of PTPRC/CD45 is proposed to sequester phosphorylated SFPQ from PTPRC/CD45 pre-mRNA in resting T-cells. Involved in cyclin-D1/CCND1 mRNA stability probably by acting as component of the SNARP complex which associates with both the 3'end of the CCND1 gene and its mRNA. Involved in response to DNA damage. Is excluced from DNA damage sites in a manner that parallels transcription inhibition; the function may involve the SNARP complex. Initially thought to play a role in transcriptional coactivation through its association with the TRAP complex; however, it is not regarded as a stable Mediator complex subunit. Cooperatively with HELZ2, enhances the transcriptional activation mediated by PPARG, maybe through the stabilization of the PPARG binding to DNA in presence of ligand. May play a role in the terminal stage of adipocyte differentiation. Plays a role in the positive regulation of the circadian clock. Acts as a coactivator of the CLOCK-ARNTL/BMAL1 heterodimer and promotes its transcriptional activator activity and binding to circadian target genes (PubMed:24043798).

Enzyme or complex: SMCC complex 3